Lipoprotein biosynthesis (diacylglyceryl transfer) in Baumannia cicadellinicola subsp. Homalodisca coagulata

Class: Protein modification

Member: Phosphatidylglycerol--prolipoprotein diacylglyceryl transferase, gene lgt (BCI_0543), UniProt Q1LSU1, EC 2.5.1.145
  L-cysteinyl-[prolipoprotein] + a 1,2-diacyl-sn-glycero-3-phospho-(1'-sn-glycerol) = an S-1,2-diacyl-sn-glyceryl-L-cysteinyl-[prolipoprotein] + sn-glycerol 1-phosphate + H(+) [RHEA:56712]
  Location: Cell membrane; Multi-pass membrane protein
  Function: Catalyzes the transfer of the diacylglyceryl group from phosphatidylglycerol to the sulfhydryl group of the N-terminal cysteine of a prolipoprotein, the first step in the formation of mature lipoproteins.
  Evidence for the pathway: by sequence model
